arsenic acid
Rattus norvegicus, Comparative Toxicogenomics Database, MeSH C025657

Arsenic acid results in increased activity of protein:
- Casp12 (PMID 18226606)
- Elk1 (PMID 10445758)

Arsenic acid results in increased expression of:
- Fos, Myc (PMID 10445758)

Arsenic acid analog results in decreased expression of mRNA:
- Gria1, Gria2 (PMID 19761793)

Arsenic acid results in decreased activity of protein:
- Alad (PMID 15202869)

Arsenic acid results in increased expression of protein:
- Hmox1 (PMID 18226606)

Arsenic acid results in decreased expression of:
- Snca (PMID 25639566)

Interactions in context:
- AS3MT protein affects the metabolism of arsenic acid (PMID 15606138)
- Glutathione affects the reaction [AS3MT protein affects the metabolism of arsenic acid] (PMID 15606138)
- [CAT protein results in decreased oxidation of arsenite] which results in decreased chemical synthesis of arsenic acid (PMID 18619986)
- OTC protein results in increased reduction of arsenic acid (PMID 19248796)

Effects on cell and tissue processes:
- [Foscarnet results in decreased arsenate ion transmembrane transport] which results in increased abundance of arsenic acid, in Urine (PMID 11509741)
- arsenic acid results in increased cell death, in Neurons, Cells, Cultured (PMID 25639566)
- arsenic acid inhibits the reaction [cirazoline results in increased positive regulation of vasoconstriction], in Tail, Arteries (PMID 11964372)
- arsenic acid inhibits the reaction [cirazoline affects regulation of cytosolic calcium ion concentration], in Tail, Arteries (PMID 11964372)
